MNXR145010: Geranylgeranyltranstransferase

Reaction: diphosphate + All trans Pentaprenyl diphosphate = (2E,6E,10E)-geranylgeranyl diphosphate + isopentenyl diphosphate
Not balanced or not checked.
EC numbers: 2.5.1.81 (geranylfarnesyl diphosphate synthase)

The same reaction in each source database:
- BiGG GGTT (Geranylgeranyltranstransferase): Diphosphate + All trans Pentaprenyl diphosphate C25H41O7P2 = Isopentenyl diphosphate + Geranylgeranyl diphosphate C20H33O7P2
